valproate beta-oxidation (MetaCyc pathway; reactions matched in BKMS-react)

- medium-chain acyl-CoA ligase (EC 6.2.1.2) [Homo sapiens ACSM2A, ACSM2B, ACSF2, ACSL3, ACSL6, ACSM1, ACSM3, ACSM4, ACSM5, ACSM6; Mus musculus Acsf2, Acsl3, Acsl6, Acsm1, Acsm2, Acsm3, Acsm4, Acsm5; Arabidopsis thaliana AAE11, AAE7]: ATP + valproic acid + CoA = AMP + diphosphate + valproyl-CoA
   note: natural substrates
   ids: MetaCyc RXN-21763; BRENDA BS207
- short-chain 2-methylacyl-CoA dehydrogenase (EC 1.3.8.5) [Homo sapiens ACAD8, ACADSB; Mus musculus Acad8, Acadsb]: valproyl-CoA + oxidized electron-transfer flavoprotein + H+ = (2E)-2-propylpent-2-enoyl-CoA + reduced electron-transfer flavoprotein
   note: natural substrates, generic, protein
   ids: MetaCyc RXN-21765
- short-chain acyl-CoA dehydrogenase (EC 1.3.8.1) [Homo sapiens ACADS, ACADSB, IVD; Mus musculus Acads, Acadsb, Ivd]: pentanoyl-CoA + oxidized electron-transfer flavoprotein + H+ = (2E)-pent-2-enoyl-CoA + reduced electron-transfer flavoprotein
   note: natural substrates, generic, protein
   ids: MetaCyc RXN-21769
- enoyl-CoA hydratase (EC 4.2.1.17) [Homo sapiens HADHA, ECHS1, EHHADH; Mus musculus Hadha, Echs1, Ehhadh; Escherichia coli K-12 fadB, fadJ, paaF; Arabidopsis thaliana AIM1, ECHIA, At4g16800, MFP2; Bacillus subtilis subsp. subtilis str. 168 fadB]: (3S)-3-hydroxy-2-propylpentanoyl-CoA = (2E)-2-propylpent-2-enoyl-CoA + H2O
   note: natural substrates
   ids: MetaCyc RXN-21766
- 3-hydroxyacyl-CoA dehydrogenase (EC 1.1.1.35) [Homo sapiens EHHADH, HSD17B10, HADH; Mus musculus Ehhadh, Hsd17b10, Hadh; Escherichia coli K-12 fadB, fadJ; Arabidopsis thaliana AIM1, MFP2; Bacillus subtilis subsp. subtilis str. 168 fadN]: (3S)-3-hydroxy-2-propylpentanoyl-CoA + NAD+ = 3-oxo-2-propylpentanoyl-CoA + NADH + H+
   note: natural substrates
   ids: MetaCyc RXN-21767
- acetyl-CoA C-acyltransferase (EC 2.3.1.16) [Homo sapiens HADHB, SCP2, ACAA1, ACAA2; Mus musculus Hadhb, Scp2, Acaa1a, Acaa1b, Acaa2; Saccharomyces cerevisiae S288C POT1; Escherichia coli K-12 fadA, fadI; Arabidopsis thaliana KAT1, PED1, KAT5; Bacillus subtilis subsp. subtilis str. 168 fadA]: pentanoyl-CoA + propanoyl-CoA = 3-oxo-2-propylpentanoyl-CoA + coenzyme A
   note: natural substrates
   ids: MetaCyc RXN-21768
- no enzyme assigned: (2E)-pent-2-enoyl-CoA + H2O = (3S)-3-hydroxypentanoyl-CoA
   note: natural substrates
   ids: MetaCyc RXN-21770
- 3-hydroxyacyl-CoA dehydrogenase (EC 1.1.1.35) [Homo sapiens EHHADH, HSD17B10, HADH; Mus musculus Ehhadh, Hsd17b10, Hadh; Escherichia coli K-12 fadB, fadJ; Arabidopsis thaliana AIM1, MFP2; Bacillus subtilis subsp. subtilis str. 168 fadN]: (3S)-3-hydroxypentanoyl-CoA + NAD+ = 3-oxopentanoyl-CoA + NADH + H+
   note: natural substrates
   ids: MetaCyc RXN-21771
- acetyl-CoA C-acyltransferase (EC 2.3.1.16) [Homo sapiens HADHB, SCP2, ACAA1, ACAA2; Mus musculus Hadhb, Scp2, Acaa1a, Acaa1b, Acaa2; Saccharomyces cerevisiae S288C POT1; Escherichia coli K-12 fadA, fadI; Arabidopsis thaliana KAT1, PED1, KAT5; Bacillus subtilis subsp. subtilis str. 168 fadA]; acetyl-CoA C-acetyltransferase (EC 2.3.1.9) [Homo sapiens ACAT2, ACAA1, ACAT1, ACAA2; Mus musculus Acat2, Acaa1a, Acaa1b, Acat1, Acaa2; Saccharomyces cerevisiae S288C ERG10; Escherichia coli K-12 atoB, yqeF; Arabidopsis thaliana ACCT1, ACCT2; Bacillus subtilis subsp. subtilis str. 168 mmgA]: CoA + 3-oxopentanoyl-CoA = acetyl-CoA + propanoyl-CoA
   note: natural substrates
   ids: MetaCyc RXN-12561; BRENDA BS320551
Gene names in square brackets are Swiss-Prot proteins with that EC number.